Pathway figure: Fibroblast Activation and Myocardial Fibrosis: Lessons Learned from FB-Specific Conditional Mouse Models
Paper: Mechanisms of Fibroblast Activation and Myocardial Fibrosis: Lessons Learned from FB-Specific Conditional Mouse Models. Prachi Umbarkar, et al. Cells. 2021 Sep;10(9):2412. PMC8471002, F2
Automatic matches of the figure's words to Homo sapiens gene names (unchecked): RHOA, ILK, SRF, TAB1, IL1B, TLR4, MYD88, TRAF6, IRAK4
Automatic matches of the figure's words to Mus musculus gene names (unchecked): Rhoa, Ilk, Srf, Tab1, Tlr4, Myd88, Traf6, Irak4

Caption: Molecular mechanism of p38 MAPK-mediated pro-fibrotic signaling. The p38 pathway is a critical positive regulator of myocardial fibrosis. At the receptor level, p38 signaling is activated by a variety of stimuli, including Ang II (AT1R), mechanical sensing (integrins), and inflammatory cytokines (TGF-βR, TLR4). These membrane-proximal events lead to the activation of MKK3/6, the specific upstream activator of the p38 MAPK kinases. Once activated, p38 crosstalk with IKK-NFkB signaling and Hippo effector YAP to mediate the pro-fibrotic (Col-1, Col-3, FN, and α-SMA) and pro-inflammatory (Il-1b, IL-6, TNF-α) gene programs. Ang II = Angiotensin II; α-SMA = Alpha-smooth muscle actin; AT1R = Angiotensin II receptor; Col = Collagen; ECM = Extracellular Matrix; FAK = Focal adhesion kinase; GBR2 = Growth factor receptor-bound protein 2; IKK = IκB kinase; IL = Interleukin; ILK = Integrin-linked kinase; IRAK4 = Interleukin 1 receptor-associated kinase 1; MKK = Mitogen-activated protein kinase kinase; MyD88 = Myeloid differentiation factor 88; NFkB = Nuclear factor κ B; RhoA = Ras homolog family member A; Shc = SH2-containing collagen-related proteins; SOS complex = Son of sevenless guanine nucleotide exchange factor; SRF = Serum response factor; TAB1 = TAK binding protein 1; TAK1 = TGF-β-activated kinase 1; TEAD = TEA domain family member; TGF-β1 = Transforming growth factor beta 1; TGF-βR = TGF-β receptor; TLR4 = Toll-like receptor 4; TNF-α = TNF, tumor necrosis factor α; TRAF6 = TNF receptor-associated factor; YAP 1 = Yes-associated protein 1.
